Curated chemical-gene interactions, Comparative Toxicogenomics Database
Organism: Homo sapiens

The compound results in decreased activity of protein:
- SLC5A2 (PMID 21128592)

Compound: remogliflozin etabonate (MeSH C532127)
